Organism: Campylobacter jejuni subsp. jejuni serotype O:23/36 (strain 81-176)

Sub-pathway: AMP from ADP
Step 1 of 1: Adenylate kinase, gene adk (CJJ81176_0667), UniProt A1VYZ9, EC 2.7.4.3
  AMP + ATP = 2 ADP [RHEA:12973]
  Location: Cytoplasm
  Function: Catalyzes the reversible transfer of the terminal phosphate group between ATP and AMP. Plays an important role in cellular energy homeostasis and in adenine nucleotide metabolism.
  Evidence for the pathway: by sequence model

Sub-pathway: AMP from adenine
Step 1 of 1: Adenine phosphoribosyltransferase, gene apt (CJJ81176_0934), UniProt A1VZR0, EC 2.4.2.7
  AMP + diphosphate = 5-phospho-alpha-D-ribose 1-diphosphate + adenine [RHEA:16609]
  Location: Cytoplasm
  Function: Catalyzes a salvage reaction resulting in the formation of AMP, that is energically less costly than de novo synthesis.
  Evidence for the pathway: by sequence model

Pathway: AMP biosynthesis via salvage pathway (purine metabolism) in Campylobacter jejuni subsp. jejuni serotype O:23/36 (strain 81-176).
